Pathway figure: BBB permeability by APOE4
Paper: Blood–brain barrier disruption: a pervasive driver and mechanistic link between traumatic brain injury and Alzheimer's disease. Bryan Sun, et al. Transl Neurodegener. 2025;14(NA). PMC11938631, F2

Caption: Regulation of BBB permeability by APOE4. APOE4 secreted by astrocytes has a low binding affinity for the low-density lipoprotein receptor-related protein 1 (LRP1) on pericytes. This weak binding activates the proinflammatory CypA/MMP-9 pathway, which results in release of MMP-9 into the extracellular space. Here, MMP-9 enzymatically degrades the basement membrane (BM) and junction proteins, leading to BBB breakdown. Created with BioRender.com
